A biochemical reaction

## Equation
Presqualene diphosphate <=> 4,4'-Diapophytoene + Diphosphate

## Compounds
- Diphosphate (C00013, H4P2O7)
- Presqualene diphosphate (C03428, C30H52O7P2)
- 4,4'-Diapophytoene (C16144, C30H48)

## Substrate-product pairs
- Presqualene diphosphate / 4,4'-Diapophytoene (RC01101)

## Pathways
- Carotenoid biosynthesis (map00906)
- Metabolic pathways (map01100)
- Biosynthesis of secondary metabolites (map01110)

## Modules
- Staphyloxanthin biosynthesis, bacteria, farnesyl-PP => staphyloxanthin (M01038)

Name of this reaction: presqualene-diphosphate diphosphate-lyase (15-cis-4,4'-diapophytoene-forming)
KEGG reaction R09793

## Enzymes
- 4,4'-diapophytoene synthase (EC 2.5.1.96)

## Orthologs
- 4,4'-diapophytoene synthase (crtM, K10208)

## Comment
- the second step of two-step reaction (R07652, R00702+R09793)

## Cross-references
- RHEA: 31554
